pathway: Acridone alkaloid biosynthesis

ModelSEED model template for archaea, version 6. Each reaction is followed by the functional roles that bring it into a model.

S-Adenosyl-L-methionine + Anthranilate <=> S-Adenosyl-homocysteine + H+ + N-Methylanthranilate (rxn00725; conditional)
ATP + CoA + N-Methylanthranilate => PPi + AMP + N-Methylanthraniloyl-CoA (rxn05125; conditional)
2 H+ + 3 Malonyl-CoA + N-Methylanthraniloyl-CoA => H2O + 4 CoA + 3 CO2 + 1,3-Dihydroxy-N-methylacridone (rxn05016; conditional)